Reaction: Phosphate + N-Acetylneuraminate <-> Phosphoenolpyruvate + H2O + N-Acetyl-D-mannosamine (SABIO-RK)
Pathways: Amino sugar and nucleotide sugar metabolism; Biosynthesis of nucleotide sugars; Metabolic pathways; O-Antigen nucleotide sugar biosynthesis
KEGG Reaction: R01804
MetaNetX Reaction: MNXR152792
Rhea Reaction: 19275

Campylobacter jejuni: N-acetylneuraminate synthase (EC 2.5.1.56), neuB1 (Q7BC51). Source: Characterization of N-acetylneuraminic acid synthase isoenzyme 1 from Campylobacter jejuni (PMID 15200387).
  - Phosphoenolpyruvate + N-Acetyl-D-mannosamine + H2O => N-Acetylneuraminate + Phosphate; pH 8, 37 °C; Km(Phosphoenolpyruvate) 0.0073 M, kcat 0.3167 s^-1, kcat/Km(N-Acetyl-D-mannosamine) 18 M^-1 s^-1, concentration(Phosphoenolpyruvate) 0.0125 M, concentration(N-Acetyl-D-mannosamine) 0.0125 M, Km(N-Acetyl-D-mannosamine) 0.0176 M, kcat/Km(Phosphoenolpyruvate) 43.33 M^-1 s^-1, kcat 0.3317 s^-1